Level of organisation: Molecular
Cell type: eukaryotic cell
Component: process transport (GO:0006810), object bile salt export pump (PR:000003549), action decreased
Downstream events: Bile accumulation, Pathological condition
Taxa (evidence): humans (high)

Name: Inhibition, Bile Salt Export Pump (ABCB11)
Key event 41, AOP-Wiki

Part of:
- Cholestatic Liver Injury induced by Inhibition of the Bile Salt Export Pump (ABCB11) (AOP 27, as molecular initiating event)

How it works:
The BSEP transporter protein is a prominent adenosine triphosphate-binding cassette transporter located at the canalicular pole of the hepatocyte membrane, which conveys bile acids from the hepatocyte cytosol into the bile canaliculi (Kis et al., 2012). BSEP can be directly cis-inhibited in a competitive way by several cholestasis-inducing drugs, including cyclosporine A, rifampicin, erythromycin estolate, 17α-ethinyl estradiol, bosentan, troglitazone and glibenclamide (Dawson et al., 2011; Kis et al., 2012; Morgan et al., 2010; Padda et al., 2011; Wagner et al., 2009; Zollner and Trauner, 2006 and 2008). As a result of BSEP inhibition, toxic bile acids, such as glycochenodeoxycholic acid, accumulate into the cytosol of the hepatocytes or bile canaliculi into so-called bile plugs (Kuntz and Kuntz, 2008).

How it is measured or detected:
A number of in vitro assays for measuring BSEP inhibition have been developed and successfully applied to demonstrate the cholestasis-inducing potential of drugs (Dawson et al., 2011; Kis et al., 2012; Morgan et al., 2010).

References:
Dawson, S., Stahl, S., Paul, N., Barber, J., Kenna, J.G. (2011). In vitro inhibition of the bile salt export pump correlates with risk of cholestatic drug-induced liver injury in humans. Drug Metab. Dispos. 40, 130-138.
Kis, E., Ioja, E., Rajnai, Z., Jani, M., Méhn, D., Herédi-Szabó, K., Krajcsi, P. (2012). BSEP inhibition: in vitro screens to assess cholestatic potential of drugs. Toxicol. In Vitro 26, 1294-1299.
Kuntz, E., Kuntz, H.D. (2008). Cholestasis. In Hepatology: Textbook and Atlas : History, Morphology, Biochemistry, Diagnostics, Clinic, Therapy 3rd edition (E. Kuntz E., H.-D. Kuntz Eds.), pp. 235-250. Springer, Heidelberg.
Morgan, R.E., Trauner, M., van Staden, C.J., Lee, P.H., Ramachandran, B., Eschenberg, M., Afshari, C.A., Qualls, C.W. Jr., Lightfoot-Dunn, R., Hamadeh, H.K. (2010). Interference with bile salt export pump function is a susceptibility factor for human liver injury in drug development. Toxicol. Sci. 118, 485-500.
Padda, M.S., Sanchez, M., Akhtar, A.J., Boyer, J.L. (2011). Drug-induced cholestasis. Hepatology 53, 1377-1387.
Wagner, M., Zollner, G., Trauner, M. (2009). New molecular insights into the mechanisms of cholestasis. J. Hepatol. 51, 565-580.
Zollner, G., Trauner, M. (2006). Molecular mechanisms of cholestasis. Wien. Med. Wochenschr. 156, 380-385.
Zollner, G., Trauner, M. (2008). Mechanisms of cholestasis. Clin. Liver Dis. 12, 1-26.